MNXR111552: 1-methylxanthine:oxygen oxidoreductase (N1-demethylating)

Reaction: NADH (MNXM10) + 1-methyl-7H-xanthine (MNXM1106901) + H(+) (MNXM1) + O2 (MNXM735438) = formaldehyde (MNXM1364673) + xanthine (MNXM174) + NAD(+) (MNXM8) + H2O (WATER)
Mass and charge balanced.
EC numbers: 1.13.12.-; 1.14.13.178 (methylxanthine N(1)-demethylase)

The same reaction in each source database:
- KEGG R07969 (1-methylxanthine:oxygen oxidoreductase (N1-demethylating)): 1-Methylxanthine + NADH + H+ + Oxygen <=> Xanthine + NAD+ + Formaldehyde + H2O
- ModelSEED rxn07759 (R07969; 1-methylxanthine demethylase; 1-methylxanthine:oxygen oxidoreductase (N1-demethylating)): NADH + O2 + H+ + 1-Methylxanthine = H2O + NAD + Formaldehyde + XAN
- VMH 1MXTHNOR: O2 + h + Nicotinamide adenine dinucleotide - reduced + 1-Methylxanthine => Water + Nicotinamide adenine dinucleotide + formaldehyde + Xanthine
